MERRF Syndrome
Organism: Homo sapiens
Source: DisGeNet, disease

Members (4):
IL1A, IL1B, MT-ND5, TRNP1